MNXR97335: Oleate desaturase (18:1(11Z)/18:2(9Z,12Z)) (DGTS)

Reaction: 2 NADH + Diacylglyceryl-N,N,N-trimethylhomoserine (18:1(11Z)/18:1(9Z)) + O2 = Diacylglyceryl-N,N,N-trimethylhomoserine (18:1(11Z)/18:2(9Z,12Z)) + 2 NAD(+) + 2 H2O
Not balanced or not checked.
Compounds:
- NADH (MNXM10; chebi:57945), C21H27N7O14P2, charge -2, SMILES NC(=O)C1=CN([C@@H]2O[C@H](COP(=O)([O-])OP(=O)([O-])OC[C@H]3O[C@@H](N4C=NC5=C4N=CN=C5N)[C@H](O)[C@@H]3O)[C@@H](O)[C@H]2O)C=CC1
- Diacylglyceryl-N,N,N-trimethylhomoserine (18:1(11Z)/18:1(9Z)) (MNXM146548; biggM:dgts18111Z1819Z)
- O2 (MNXM735438; chebi:15379), O2, charge 0, SMILES O=O
- Diacylglyceryl-N,N,N-trimethylhomoserine (18:1(11Z)/18:2(9Z,12Z)) (MNXM146549; biggM:dgts18111Z1829Z12Z)
- NAD(+) (MNXM8; chebi:57540), C21H26N7O14P2, charge -1, SMILES NC(=O)C1=CC=C[N+]([C@@H]2O[C@H](COP(=O)([O-])OP(=O)([O-])OC[C@H]3O[C@@H](N4C=NC5=C4N=CN=C5N)[C@H](O)[C@@H]3O)[C@@H](O)[C@H]2O)=C1
- H2O (WATER; mnx:WATER), H2O, charge 0, SMILES [H]O[H]

The same reaction in each source database:
- BiGG DGTSDS18111Z1829Z12Z (Oleate desaturase (18:1(11Z)/18:2(9Z,12Z)) (DGTS)): 2 H2O H2O + 2 Nicotinamide adenine dinucleotide + Diacylglyceryl-N,N,N-trimethylhomoserine (18:1(11Z)/18:2(9Z,12Z)) = 2 Nicotinamide adenine dinucleotide - reduced + O2 O2 + Diacylglyceryl-N,N,N-trimethylhomoserine (18:1(11Z)/18:1(9Z))
- ModelSEED rxn34938 (oleate desaturase (18:1(11Z)/18:2(9Z,12Z)) (DGTS); R_DGTSDS18111Z1829Z12Z): 2 NADH + O2 + 2 H+ + diacylglyceryl-N,N,N-trimethylhomoserine (18:1(11Z)/18:1(9Z)) = 2 H2O + 2 NAD + diacylglyceryl-N,N,N-trimethylhomoserine (18:1(11Z)/18:2(9Z,12Z))
